MNXR199330: lipopolysaccharide heptosyltransferase I

Reaction: ADP-L-glycero-beta-D-manno-heptose + an alpha-D-Kdo-(2->4)-alpha-D-Kdo-(2->6)-[lipid A] = an alpha-Hep-(1->5)-[alpha-Kdo-(2->4)]-alpha-Kdo-(2->6)-[lipid A] + H(+) + ADP
Mass and charge balanced.
Compounds:
- ADP-L-glycero-beta-D-manno-heptose (MNXM1108522; chebi:61506), C17H25N5O16P2, charge -2, SMILES NC1=C2N=CN([C@@H]3O[C@H](COP(=O)([O-])OP(=O)([O-])O[C@@H]4O[C@H]([C@@H](O)CO)[C@@H](O)[C@H](O)[C@@H]4O)[C@@H](O)[C@H]3O)C2=NC=N1
- an alpha-D-Kdo-(2->4)-alpha-D-Kdo-(2->6)-[lipid A] (MNXM1562739; metacycM:CPD-24512), C28H40N2O23*6, charge -2, SMILES [*]N[C@H]1[C@H](OC[C@H]2O[C@H](O[*])[C@H](N[*])[C@@H](O[*])[C@@H]2O)O[C@H](CO[C@]2(C(=O)[O-])C[C@@H](O[C@]3(C(=O)[O-])C[C@@H](O)[C@@H](O)[C@@H]([C@H](O)CO)O3)[C@@H](O)[C@@H]([C@H](O)CO)O2)[C@@H](O[*])[C@@H]1O[*]
- an alpha-Hep-(1->5)-[alpha-Kdo-(2->4)]-alpha-Kdo-(2->6)-[lipid A] (MNXM1562740; metacycM:CPD-24513), C35H52N2O29*6, charge -2, SMILES [*]N[C@H]1[C@H](OC[C@H]2O[C@H](O[*])[C@H](N[*])[C@@H](O[*])[C@@H]2O)O[C@H](CO[C@]2(C(=O)[O-])C[C@@H](O[C@]3(C(=O)[O-])C[C@@H](O)[C@@H](O)[C@@H]([C@H](O)CO)O3)[C@@H](O[C@H]3O[C@H]([C@@H](O)CO)[C@@H](O)[C@H](O)[C@@H]3O)[C@@H]([C@H](O)CO)O2)[C@@H](O[*])[C@@H]1O[*]
- H(+) (MNXM1; mnx:PROTON), H, charge 1, SMILES [H+]
- ADP (MNXM40333; chebi:456216), C10H12N5O10P2, charge -3, SMILES NC1=NC=NC2=C1N=CN2[C@@H]1O[C@H](COP(=O)([O-])OP(=O)([O-])[O-])[C@@H](O)[C@H]1O
EC numbers: 2.4.99.23 (lipopolysaccharide heptosyltransferase I)

The same reaction in each source database:
- MetaCyc RXN-22476: ADP-L-glycero-beta-D-manno-heptose + an alpha-D-Kdo-(2->4)-alpha-D-Kdo-(2->6)-[lipid A] => an alpha-Hep-(1->5)-[alpha-Kdo-(2->4)]-alpha-Kdo-(2->6)-[lipid A] + ADP + H+
